Organisms with evidence: Homo sapiens
Source: MetaCyc
The source copy stores no step order; order and directions below are inferred from shared metabolites.

Reaction steps:
1. cholesterol + oxygen + 2 reduced  adrenodoxin + 2 H+ => (22R)-hydroxycholesterol + H2O + 2 oxidized adrenodoxin (EC 1.14.13.-)
   enzyme: cholesterol hydroxylase [Arabidopsis thaliana], encoded by CYP90B1 (At3g50660)
   enzyme: cholesterol 22-β-hydroxylase [Homo sapiens], encoded by CYP11A1 (P05108); located in membrane, mitochondrion
2. (22R)-hydroxycholesterol + oxygen + 2 reduced  adrenodoxin + 2 H+ => (20R,22R)-dihydroxycholesterol + H2O + 2 oxidized adrenodoxin
   enzyme: 22-β-hydroxycholesterol 20-α-hydroxylase [Homo sapiens], encoded by CYP11A1 (P05108); located in membrane, mitochondrion
3. (20R,22R)-dihydroxycholesterol + oxygen + 2 reduced  adrenodoxin + 2 H+ => pregnenolone + 4-methylpentanal + 2 oxidized adrenodoxin + 2 H2O
   enzyme: 20-α-22-β-dihydroxycholesterol side-chain lyase [Homo sapiens], encoded by CYP11A1 (P05108); located in membrane, mitochondrion

Genes (2): CYP90B1, CYP11A1

The pathway described above is: pregnenolone biosynthesis

Identifier: PWY66-377
Pathway class: Hormone, Neurotransmitter, and Signaling Molecule Biosynthesis
Part of: superpathway of steroid hormone biosynthesis
Expected taxonomic range: Vertebrata
References: PMID 10377400, 16973755, 12724317, 9578606

Summary:
Pregnenolone is synthesized in the mitochondrial inner membrane and is the biosynthetic precursor of all steroid hormones--androgens, estrogens, mineralo-and gluco-corticoids. Cholesterol is released from lipid droplets or endosomes and transported to the mitochondria by carrier proteins. The rate limiting step for steroid hormone synthesis is the transport of cholesterol from the outer to inner mitochondrial membrane by the steroidogenic acute regulatory protein (StAR) [PMID 16973755]. StAR functions at the outer mitochondrial membrane to bind and release cholesterol during a pH mediated molten globule confirmational change [PMID 10377400]. The cytosolic carrier proteins, StARD4, -5 and -6, contain a StAR-related lipid binding domain and exhibit tissue specific expression patterns [PMID 12724317]. The conversion of cholesterol to pregnenolone is catalyzed in three distinct reactions by a single cytochrome p450 enzyme CYP11A1.
